A drug

Properties:
Formula: C18H24NO2S. I
Exact mass: 445.0572
Mol weight: 445.36

Efficacy:
Antispasmodic, Muscarinic acetylcholine receptor antagonist

Targets:
muscarinic cholinergic receptor antagonist

Pathways of the targets:
Calcium signaling pathway (hsa04020)
cAMP signaling pathway (hsa04024)
Neuroactive ligand-receptor interaction (hsa04080)
Cholinergic synapse (hsa04725)

Interactions:
Drug interaction

Class:
Neuropsychiatric agent
DG01491  Muscarinic cholinergic receptor antagonist

This drug is Tiemonium iodide (JAN/INN).
KEGG drug D01201
Also called: Visceralgine (TN)

Classification:
Anatomical Therapeutic Chemical (ATC) classification > A ALIMENTARY TRACT AND METABOLISM > A03 DRUGS FOR FUNCTIONAL GASTROINTESTINAL DISORDERS > A03A DRUGS FOR FUNCTIONAL GASTROINTESTINAL DISORDERS > A03AB Synthetic anticholinergics, quaternary ammonium compounds > A03AB17 Tiemonium iodide
Drug groups > Neuropsychiatric agent > DG01491  Muscarinic cholinergic receptor antagonist > DG01254  Tiemonium
Target-based classification of drugs > G Protein-coupled receptors > Rhodopsin family > Acetylcholine (muscarinic) > CHRM

Comment:
ATC code: A03AB17
Chemical structure group: DG01254

Cross-references:
CAS: 144-12-7
PubChem: 7848264
LigandBox: D01201
NIKKAJI: J482.718J
